ARID1B: pathway-derived functional interactions
Reactome functional interaction network. Organism: Homo sapiens.

- ARID1B acts on [catalysis] H3-3A, H3C1, H3C15, H4C1.
- ARID1B is acted on by [expression control] ZNF263.
- ARID1B is functionally linked, without direction, to [same complex, shared input] ACTB, ACTL6A, ACTL6B, BCL11A, BCL11B, BCL7A, BCL7B, BCL7C, C19ORF84, CHD3, CHD4, DNMT3A, DNMT3L, DPF1, DPF2, DPF3, HDAC1, HDAC2, MBD3, MITF, MTA1, MTA2, MTA3, PHF10, PIWIL4, RBBP4, RBBP7, SMARCA2, SMARCA4, SMARCB1, SMARCC1, SMARCC2, SMARCD1, SMARCE1, SPOCD1, SS18, SS18L1.
- ARID1B is functionally linked, without direction, to [same complex] SMARCD2, SMARCD3.
- ARID1B is functionally linked, without direction, to [same reaction] IRF4, USF1.
- ARID1B is functionally linked, without direction, to [shared input] ARID1A.